PLA2G5 (Phospholipase A2 group V, P39877), Homo sapiens
=======================================================

Lipid metabolism enzyme curated in SwissLipids (SLP:000000140). Curated reactions: 8.

1. 1',3'-bis[1,2-di-(9Z-octadecenoyl)-sn-glycero-3-phospho]-glycerol + H2O => (9Z)-octadecenoate + H+ + 1'-[1,2-di-(9Z-octadecenoyl)-sn-glycero-3-phospho]-3'-[1-(9Z-octadecenoyl)-sn-glycero-3-phospho]-glycerol (RHEA:40464)
2. 1'-[1,2-di-(9Z-octadecenoyl)-sn-glycero-3-phospho]-3'-[1-(9Z-octadecenoyl)-sn-glycero-3-phospho]-glycerol + H2O => H+ + (9Z)-octadecenoate + 1',3'-bis-[1-(9Z-octadecenoyl)-sn-glycero-3-phospho]-glycerol (RHEA:40468)
3. 1-hexadecanoyl-2-(9Z-octadecenoyl)-sn-glycero-3-phosphocholine + H2O => (9Z)-octadecenoate + H+ + 1-hexadecanoyl-sn-glycero-3-phosphocholine (RHEA:38780)
4. 1-hexadecanoyl-2-(5Z,8Z,11Z,14Z-eicosatetraenoyl)-sn-glycero-3-phosphocholine + H2O => 1-hexadecanoyl-sn-glycero-3-phosphocholine + H+ + (5Z,8Z,11Z,14Z)-eicosatetraenoate (RHEA:40428)
5. 1-hexadecanoyl-2-(5Z,8Z,11Z,14Z-eicosatetraenoyl)-sn-glycero-3-phosphoethanolamine + H2O => H+ + (5Z,8Z,11Z,14Z)-eicosatetraenoate + 1-hexadecanoyl-sn-glycero-3-phosphoethanolamine (RHEA:40432)
6. 1-octadecanoyl-2-(5Z,8Z,11Z,14Z-eicosatetraenoyl)-sn-glycero-3-phospho-1D-myo-inositol + H2O => H+ + (5Z,8Z,11Z,14Z)-eicosatetraenoate + 1-octadecanoyl-sn-glycero-3-phospho-1D-myo-inositol (RHEA:41216)
7. H2O + 1-hexadecanoyl-2-(9Z,12Z-octadecadienoyl)-sn-glycero-3-phosphoethanolamine => 1-hexadecanoyl-sn-glycero-3-phosphoethanolamine + (9Z,12Z)-octadecadienoate + H+ (RHEA:40816)
8. H2O + 1,2-di(9Z-octadecenoyl)-sn-glycero-3-phospho-(N-hexadecanoyl)-ethanolamine => H+ + 1-(9Z-octadecenoyl)-sn-glycero-3-phospho-(N-hexadecanoyl)-ethanolamine + (9Z)-octadecenoate (RHEA:45425)